Reaction: NADH + a trans-delta2-cis,cis-delta5,23-C42:3-[acp] + H(+) = a cis,cis-delta5,23-C42:2-[acp] + NAD(+)
Mass and charge balanced.
Compounds:
- NADH (MNXM10; chebi:57945), C21H27N7O14P2, charge -2, SMILES NC(=O)C1=CN([C@@H]2O[C@H](COP(=O)([O-])OP(=O)([O-])OC[C@H]3O[C@@H](N4C=NC5=C4N=CN=C5N)[C@H](O)[C@@H]3O)[C@@H](O)[C@H]2O)C=CC1
- a trans-delta2-cis,cis-delta5,23-C42:3-[acp] (MNXM13117; metacycM:trans-D2-cis-cis-D5-23-C42-3-ACPs), C56H101N3O9PS*2, charge -1, SMILES [*]N[C@@H](COP(=O)([O-])OCC(C)(C)[C@@H](O)C(=O)NCCC(=O)NCCSC(=O)/C=C/C/C=C\CCCCCCCCCCCCCCCC/C=C\CCCCCCCCCCCCCCCCCC)C([*])=O
- H(+) (MNXM1; mnx:PROTON), H, charge 1, SMILES [H+]
- a cis,cis-delta5,23-C42:2-[acp] (MNXM11051; metacycM:cis-cis-D5-23-C42-2-ACPs), C56H103N3O9PS*2, charge -1, SMILES [*]N[C@@H](COP(=O)([O-])OCC(C)(C)[C@@H](O)C(=O)NCCC(=O)NCCSC(=O)CCC/C=C\CCCCCCCCCCCCCCCC/C=C\CCCCCCCCCCCCCCCCCC)C([*])=O
- NAD(+) (MNXM8; chebi:57540), C21H26N7O14P2, charge -1, SMILES NC(=O)C1=CC=C[N+]([C@@H]2O[C@H](COP(=O)([O-])OP(=O)([O-])OC[C@H]3O[C@@H](N4C=NC5=C4N=CN=C5N)[C@H](O)[C@@H]3O)[C@@H](O)[C@H]2O)=C1

The same reaction in each source database:
- MetaCyc: a cis,cis-delta5,23-C42:2-[acp] + NAD+ <= a trans-delta2-cis,cis-delta5,23-C42:3-[acp] + NADH + H+
- ModelSEED: NADH + H+ + a trans-delta2-cis,cis-delta5,23-C42:3-[acp] = NAD + a cis,cis-delta5,23-C42:2-[acp]

Names: trans-delta2-cis,cis-delta5,23-C42:3-[acyl-carrier protein] reductase; trans-delta2-cis,cis-delta5,23-C42:3-[acyl-carrier protein] reductase (NADPH, B-specific); RXN1G-248.c; RXN1G-248.d; enoyl-[acyl-carrier-protein] reductase (NADPH, Si-specific); meromycolic acid enoyl-[acyl-carrier-protein] reductase
EC numbers: 1.3.1.10 (enoyl-[acyl-carrier-protein] reductase (NADPH, Si-specific)); 1.3.1.118 (meromycolic acid enoyl-[acyl-carrier-protein] reductase)
Source identifiers: MetaCyc RXN1G-248, ModelSEED rxn26595, ModelSEED rxn38589
MetaNetX MNXR123511
